FN1/SDC4
Type: complex
Organism: Homo sapiens
Identifier: SIGNOR-C210
Members: FN1, SDC4

Targets:
- FN1/SDC4 (complex) up-regulates WNT7A. PMID 23290138